MNXR193210: reaction in the MetaNetX namespace

Reaction: 8 malonyl-CoA + 7 H(+) = flavokermesic acid anthrone + 8 CO2 + 8 CoA + 2 H2O
Mass and charge balanced.
Compounds:
- malonyl-CoA (MNXM1106093; chebi:57384), C24H33N7O19P3S, charge -5, SMILES CC(C)(COP(=O)([O-])OP(=O)([O-])OC[C@H]1O[C@@H](N2C=NC3=C2N=CN=C3N)[C@H](O)[C@@H]1OP(=O)([O-])[O-])[C@@H](O)C(=O)NCCC(=O)NCCSC(=O)CC(=O)[O-]
- H(+) (MNXM1; mnx:PROTON), H, charge 1, SMILES [H+]
- flavokermesic acid anthrone (MNXM1132368; metacycM:CPD-23441), C16H11O6, charge -1, SMILES CC1=C(C(=O)[O-])C(O)=CC2=C1C(=O)C1=C(O)C=C(O)C=C1C2
- CO2 (MNXM13; chebi:16526), CO2, charge 0, SMILES O=C=O
- CoA (MNXM727276; chebi:57287), C21H32N7O16P3S, charge -4, SMILES CC(C)(COP(=O)([O-])OP(=O)([O-])OC[C@H]1O[C@@H](N2C=NC3=C2N=CN=C3N)[C@H](O)[C@@H]1OP(=O)([O-])[O-])[C@@H](O)C(=O)NCCC(=O)NCCS
- H2O (WATER; mnx:WATER), H2O, charge 0, SMILES [H]O[H]
EC numbers: 2.3.1

The same reaction in each source database:
- MetaCyc RXN-21545: 8 malonyl-CoA + 7 H+ => flavokermesic acid anthrone + 8 coenzyme A + 8 CO2 + 2 H2O
